Reaction: N-methylimidazolidine-2,4-dione amidohydrolase (ATP-hydrolysing)
KEGG reaction R03187

## Equation
ATP + N-Methylhydantoin + 2 H2O <=> ADP + Orthophosphate + N-Carbamoylsarcosine

## Compounds
H2O (C00001, H2O)
ATP (C00002, C10H16N5O13P3)
ADP (C00008, C10H15N5O10P2)
Orthophosphate (C00009, H3PO4)
N-Carbamoylsarcosine (C01043, C4H8N2O3)
N-Methylhydantoin (C02565, C4H6N2O2)

## Substrate-product pairs
ATP / ADP (RC00002)
N-Carbamoylsarcosine / N-Methylhydantoin (RC00632)

## Pathways
Arginine and proline metabolism (map00330)
Metabolic pathways (map01100)

## Enzymes
N-methylhydantoinase (ATP-hydrolysing) (EC 3.5.2.14)

## Orthologs
N-methylhydantoinase A (hyuA, K01473)
N-methylhydantoinase B (hyuB, K01474)

## Cross-references
RHEA: 11723
